Equation: alpha,alpha-trehalose 6-phosphate + H2O = alpha,alpha-trehalose + phosphate
Left side:
- alpha,alpha-trehalose 6-phosphate [α,α-trehalose 6-phosphate(2−)]: CHEBI:58429; formula C12H21O14P, charge -2; SMILES O=P([O-])([O-])OC[C@H]1O[C@H](O[C@H]2O[C@H](CO)[C@@H](O)[C@H](O)[C@H]2O)[C@H](O)[C@@H](O)[C@@H]1O
- H2O [water]: CHEBI:15377; formula H2O, charge 0; SMILES O
Right side:
- alpha,alpha-trehalose [α,α-trehalose]: CHEBI:16551; formula C12H22O11, charge 0; SMILES OC[C@H]1O[C@H](O[C@H]2O[C@H](CO)[C@@H](O)[C@H](O)[C@H]2O)[C@H](O)[C@@H](O)[C@@H]1O
- phosphate [hydrogenphosphate]: CHEBI:43474; formula HO4P, charge -2; SMILES O=P([O-])([O-])O
Reaction SMILES (left to right): O=P([O-])([O-])OC[C@H]1O[C@H](O[C@H]2O[C@H](CO)[C@@H](O)[C@H](O)[C@H]2O)[C@H](O)[C@@H](O)[C@@H]1O.[H]O[H]>>OC[C@H]1O[C@H](O[C@H]2O[C@H](CO)[C@@H](O)[C@H](O)[C@H]2O)[C@H](O)[C@@H](O)[C@@H]1O.O=P([O-])([O-])O
Status: approved, chemically balanced.

Enzymes curated in Swiss-Prot (45 proteins, 26 organisms):
- Arabidopsis thaliana (Mouse-ear cress): TPPC (F4I1A6); TPPI (F4KFG5); TPPA (O64896; experimental; PMID:9681009); TPPJ (Q5HZ05); TPPE (Q67X99); TPPD (Q67XC9); TPPH (Q8GWG2); TPPB (Q9C9S4; experimental; PMID:9681009); TPPF (Q9SU39); TPPG (Q9SUW0)
- Brugia malayi (Filarial nematode worm): Bm1_08695 (A8NS89; experimental; PMID:24992307)
- Caenorhabditis elegans: gob-1 (Q9XTQ5; experimental; PMID:16197937)
- Escherichia coli (strain K12): otsB (P31678; physiological direction left-to-right; experimental; PMID:16990279)
- Oryza sativa subsp. japonica (Rice): TPP10 (Q0D6F4); TPP8 (Q0DDI1); TPP9 (Q10KF5); TPP7 (Q6H5L4); TPP6 (Q6ZAL2); TPP4 (Q6ZGP8); TPP1 (Q75WV3; experimental; PMID:16240171, PMID:17257172); TPP3 (Q7XI41); TPP5 (Q7XT34); TPP2 (Q9FWQ2; experimental; PMID:17257172)
- Saccharomyces cerevisiae (strain ATCC 204508 / S288c) (Baker's yeast): TPS2 (P31688; experimental; PMID:2546763)
- Thermoplasma acidophilum (strain ATCC 25905 / DSM 1728 / JCM 9062 / NBRC 15155 / AMRC-C165): Ta1209 (Q9HIW7; experimental; PMID:16815921)
- Thermoproteus tenax (strain ATCC 35583 / DSM 2078 / JCM 9277 / NBRC 100435 / Kra 1): tpsp (G4RK44; experimental; PMID:23626675)
- Zea mays (Maize): RA3 (Q1W5S8; experimental; PMID:16688177)
- Caenorhabditis briggsae: gob-1 (A8X485; by similarity)
- Encephalitozoon cuniculi (strain GB-M1) (Microsporidian parasite): ECU01_0870 (Q8SSL0)
- Mycobacterium avium (strain 104): otsB (A0QKN5)
- Mycobacterium bovis (strain ATCC BAA-935 / AF2122/97): otsB (Q7TWL7)
- Mycobacterium bovis (strain BCG / Pasteur 1173P2): otsB (A1KP65)
- Mycobacterium leprae (strain TN): otsB (Q49734)
- Mycobacterium marinum (strain ATCC BAA-535 / M): otsB (B2HDP8)
- Mycobacterium tuberculosis (strain ATCC 25177 / H37Ra): otsB (A5U846)
- Mycobacterium tuberculosis (strain ATCC 25618 / H37Rv): otsB (P9WFZ5)
- Mycobacterium tuberculosis (strain CDC 1551 / Oshkosh): otsB (P9WFZ4)
- Mycobacterium ulcerans (strain Agy99): otsB (A0PMI0)
- Mycolicibacterium paratuberculosis (strain ATCC BAA-968 / K-10) (Mycobacterium paratuberculosis): otsB (Q73U90)
- Salmonella typhimurium (strain LT2 / SGSC1412 / ATCC 700720): otsB (P0CL50)
- Salmonella typhimurium (strain SL1344): otsB (E1WGG9)
- Schizosaccharomyces pombe (strain 972 / ATCC 24843) (Fission yeast): tps2 (O14145; by similarity); tpp1 (P78875; curator inference; PMID:11004189)
- Sinorhizobium fredii (strain NBRC 101917 / NGR234): otsB (P55611)
- Zygosaccharomyces rouxii (Yeast) (Saccharomyces rouxii): TPS2 (Q9P4D3; curator inference; PMID:12748054)

Literature: PMID:13538966, PMID:2546763, PMID:16815921, PMID:24992307, PMID:17257172, PMID:13690400

Enzyme classification: EC 3.1.3.12, trehalose-phosphatase
Gene Ontology function: GO:0004805 trehalose-phosphatase activity
Cross-references: EcoCyc TREHALOSEPHOSPHA-RXN; MetaCyc TREHALOSEPHOSPHA-RXN; KEGG R02778
Rhea entry RHEA:23420.
